Overlapping canonical pathways map representing shared biology among the identified candidate genes.Notes: Connected canonical pathways share one or more genes in common
Identification and prioritization of candidate genes for symptom variability in breast cancer survivors based on disease characteristics at the cellular level. Theresa A Koleck, et al. Breast Cancer (Dove Med Press). 2016;8:29-37. PMC4790538, F2

Overlapping canonical pathways map representing shared biology among the identified candidate genes.Notes: Connected canonical pathways share one or more genes in common. The brighter the red of the node, the more significant the canonical pathway in the gene set. The canonical pathways map was generated through the use of QIAGEN’s Ingenuity Pathway Analysis (IPA®, QIAGEN Redwood City, www.qiagen.com/ingenuity).
